# Histidine biosynthesis trifunctional protein (HIS4, YCL030C, UniProt P00815); also called Phosphoribosyl-AMP cyclohydrolase, Phosphoribosyl-ATP pyrophosphohydrolase, Histidinol dehydrogenase, HDH

Organism: Saccharomyces cerevisiae S288C
EC: 3.5.4.19, 3.6.1.31, 1.1.1.23
Location: Cytoplasmic
General function: Involved in oxidoreductase activity
Specific function: 1-(5-phosphoribosyl)-AMP + H(2)O = 1-(5- phosphoribosyl)-5-((5- phosphoribosylamino)methylideneamino)imidazole-4-carboxamide

## Reactions
1-(5-phosphoribosyl)-ATP + water => hydron + Pyrophosphate + Phosphoribosyl-AMP
Phosphoribosyl-AMP => water + PhosphoribosylformiminoAICAR-phosphate
water + 1-(5-phosphoribosyl)-ATP => Phosphoribosyl-AMP + hydron + Pyrophosphate
L-histidinol + NAD => hydron + NADH + Histidinal
Histidinal + water + NAD => hydron + NADH + L-Histidine
water + NAD + L-histidinol => NADH + L-Histidine + hydron
1-(5-phosphoribosyl)-5'-AMP + water => 1-(5-phospho-D-ribosyl)-5-[(5-phospho-D-ribosylamino)methylideneamino]imidazole-4-carboxamide
water + 5-phosphoribosyl-ATP => Pyrophosphate + 1-(5-phosphoribosyl)-5'-AMP + hydron

## Pathways
Histidine Biosynthesis (PW002418); Histidine metabolism (ec00340)

## Metabolites
NAD; NADH; Phosphoribosyl-ATP; Pyrophosphate; Phosphoribosyl-AMP; L-Histidine; NAD(+); 1-(5-phospho-D-ribosyl)-5-[(5-phospho-D-ribosylamino)methylideneamino]imidazole-4-carboxamide; L-histidinol; hydron; 1-(5-phosphoribosyl)-5'-AMP; water; Histidinal; PhosphoribosylformiminoAICAR-phosphate; 1-(5-phosphoribosyl)-ATP

## Gene Ontology
Function: nucleotide binding; NAD or NADH binding; hydrolase activity, acting on acid anhydrides, in phosphorus-containing anhydrides; hydrolase activity, acting on carbon-nitrogen (but not peptide) bonds, in cyclic amidines; cyclohydrolase activity; ion binding; pyrophosphatase activity; cation binding; phosphoribosyl-ATP diphosphatase activity; metal ion binding; phosphoribosyl-AMP cyclohydrolase activity; transition metal ion binding; histidinol dehydrogenase activity; oxidoreductase activity; catalytic activity; zinc ion binding; hydrolase activity; hydrolase activity, acting on carbon-nitrogen (but not peptide) bonds; oxidoreductase activity, acting on CH-OH group of donors; hydrolase activity, acting on acid anhydrides; binding; oxidoreductase activity, acting on the CH-OH group of donors, NAD or NADP as acceptor
Process: histidine family amino acid metabolic process; histidine metabolic process; histidine biosynthetic process; oxidation reduction; metabolic process; cellular metabolic process; cellular amino acid and derivative metabolic process; cellular amino acid metabolic process

## References
PMID 7049842, PMID 1897318, PMID 1574125, PMID 6250062, PMID 2991923, PMID 14562106, PMID 18407956